MNXR194319: reaction in the MetaNetX namespace

Reaction: L-lysine + NADP(+) + H2O = (S)-2-amino-6-oxohexanoate + H(+) + NH4(+) + NADPH
Mass and charge balanced.
Compounds:
- L-lysine (MNXM1364268; chebi:32551), C6H15N2O2, charge 1, SMILES [NH3+]CCCC[C@H]([NH3+])C(=O)[O-]
- NADP(+) (MNXM5; chebi:58349), C21H25N7O17P3, charge -3, SMILES NC(=O)C1=CC=C[N+]([C@@H]2O[C@H](COP(=O)([O-])OP(=O)([O-])OC[C@H]3O[C@@H](N4C=NC5=C4N=CN=C5N)[C@H](OP(=O)([O-])[O-])[C@@H]3O)[C@@H](O)[C@H]2O)=C1
- H2O (WATER; mnx:WATER), H2O, charge 0, SMILES [H]O[H]
- (S)-2-amino-6-oxohexanoate (MNXM1364547; chebi:58321), C6H11NO3, charge 0, SMILES [NH3+][C@@H](CCCC=O)C(=O)[O-]
- H(+) (MNXM1; mnx:PROTON), H, charge 1, SMILES [H+]
- NH4(+) (MNXM729302; chebi:28938), H4N, charge 1, SMILES [H][N+]([H])([H])[H]
- NADPH (MNXM738702; chebi:57783), C21H26N7O17P3, charge -4, SMILES NC(=O)C1=CN([C@@H]2O[C@H](COP(=O)([O-])OP(=O)([O-])OC[C@H]3O[C@@H](N4C=NC5=C4N=CN=C5N)[C@H](OP(=O)([O-])[O-])[C@@H]3O)[C@@H](O)[C@H]2O)C=CC1

The same reaction in each source database:
- Rhea 64796: L-lysine + NADP(+) + H2O = (S)-2-amino-6-oxohexanoate + NH4(+) + NADPH + H(+)
